Reaction class: C1c-C1d:*-X:C6a+X+X-C6a+X+X
KEGG reaction class RC01742 (atom-type changes at the reaction centre, the different atoms and the matched atoms)

[Substrate-product pairs]
Dichloroacetate / Trichloroacetate

[Reactions]
Trichloroacetate <=> Dichloroacetate (R07123)

[Pathways]
Metabolism of xenobiotics by cytochrome P450 (rn00980)
